cobalt-ethylenediamine tetraacetic acid chelate
Bos taurus, Comparative Toxicogenomics Database, MeSH C028222

Cobalt-ethylenediamine tetraacetic acid chelate results in decreased activity of protein:
- SCD (PMID 18356325)
